Curated chemical-gene interactions, Comparative Toxicogenomics Database
Organism: Canis lupus familiaris

Interactions in context:
- ABCC1 protein affects the export of the compound (PMID 12516967)

Effects on cell and tissue processes:
- [Silver results in decreased cellular response to xenobiotic stimulus] which results in decreased export of the compound, in Madin Darby Canine Kidney Cells (PMID 27376922)
- [Verapamil results in decreased cellular response to xenobiotic stimulus] which results in decreased export of the compound, in Madin Darby Canine Kidney Cells (PMID 27376922)

Compound: calcein AM (MeSH C085925)
